Methanogenesis in Methanosarcina barkeri str. Fusaro
Subsystem of iAF692, a genome-scale metabolic model of Methanosarcina barkeri str. Fusaro. It holds 23 reactions and 125 genes.

- ADP [cytosol] + 4 H+ [extracellular space] + Phosphate [cytosol] <=> ATP [cytosol] + H2O [cytosol] + 3 H+ [cytosol]. ATP synthase (four protons for one ATP) (EC 3.6.3.14), encoded by Mbar_A0384 and Mbar_A0385 and Mbar_A0389 and (Mbar_A0391 or Mbar_A0379) and (Mbar_A3102 or Mbar_A0386) and (Mbar_A0390 or Mbar_A0378) and Mbar_A0387 and Mbar_A0392 and (Mbar_A3101 or Mbar_A0388). MetaNetX MNXR96136.
- Acetate + ATP <=> Acetyl phosphate + ADP in the cytosol. Acetate kinase (EC 2.7.2.15, 2.7.2.1), encoded by Mbar_A1820. Rhea 11354, 11355; KEGG R00315; MetaNetX MNXR95269.
- Acetyl-CoA + Phosphate <=> Acetyl phosphate + CoA in the cytosol. Phosphotransacetylase (EC 2.3.1.8), encoded by Mbar_A1821. Rhea 19521, 19523; KEGG R00230; MetaNetX MNXR103319.
- Coenzyme m + Dimethylamine => Methylcoenzyme m + Methylamine in the cytosol. DMAMT (EC 2.1.1.247, 2.1.1.249), encoded by ((MBd3608 and Mbar_A1506) or (MBd1413 and Mbar_A3605)) and (Mbar_A1501 or Mbar_A3604) and (Mbar_A0841 or Mbar_A1688). KEGG R09999; MetaNetX MNXR113388.
- Coenzyme m [cytosol] + N5-methyl-tetrahydrosarcinapterin [cytosol] + 1.7 Sodium [cytosol] <=> Tetrahydrosarcinapterin [cytosol] + Methylcoenzyme m [cytosol] + 1.7 Sodium [extracellular space]. MTSPCMMT, encoded by Mbar_A1257 and Mbar_A1260 and Mbar_A1258 and Mbar_A1259 and Mbar_A1262 and Mbar_A1261 and Mbar_A1255 and Mbar_A1256. MetaNetX MNXR143254.
- Acetyl-CoA + 2 Ferredoxin (oxidized) 2[4Fe-4S] + H2O + Tetrahydrosarcinapterin <=> CO2 + CoA + 2 Ferredoxin (reduced) 2[4Fe-4S] + 2 H+ + N5-methyl-tetrahydrosarcinapterin in the cytosol. CODHr, encoded by (Mbar_A0204 or Mbar_A0434) and (Mbar_A0203 or Mbar_A0433) and (Mbar_A3525 or Mbar_A3717) and (Mbar_A0200 or MBd0274) and ((MBd3024 and MBd3023) or Mbar_A0432) and (Mbar_A0429 or MBd0275). MetaNetX MNXR96831.
- 2 Ferredoxin (reduced) 2[4Fe-4S] [cytosol] + 3 H+ [cytosol] <=> 2 Ferredoxin (oxidized) 2[4Fe-4S] [cytosol] + Hydrogen [cytosol] + H+ [extracellular space]. ECHH 10, encoded by Mbar_A0151 and Mbar_A0152 and Mbar_A0149 and Mbar_A0147 and Mbar_A0150 and Mbar_A0148. MetaNetX MNXR97881.
- Carbon monoxide + 2 Ferredoxin (oxidized) 2[4Fe-4S] + H2O => CO2 + 2 Ferredoxin (reduced) 2[4Fe-4S] + 2 H+ in the cytosol. CODH2r, encoded by Mbar_A3526 and (Mbar_A3717 or Mbar_A3525). MetaNetX MNXR96827.
- CO2 + 2 Ferredoxin (reduced) 2[4Fe-4S] + H+ + Methanofuran b <=> 2 Ferredoxin (oxidized) 2[4Fe-4S] + Formylmethanofuran b + H2O in the cytosol. FMFD b, encoded by Mbar_A2922 and Mbar_A1289 and Mbar_A1288 and Mbar_A1290 and Mbar_A1287 and Mbar_A1291 and (Mbar_A0795 or Mbar_A0931) and Mbar_A2921 and Mbar_A1292 and Mbar_A2923. MetaNetX MNXR99605.
- Formylmethanofuran b + Tetrahydrosarcinapterin + H+ <=> Formyltetrahydrosarcinapterin + Methanofuran b in the cytosol. FMFTSPFT b, encoded by Mbar_A0980. MetaNetX MNXR99606.
- Formyltetrahydrosarcinapterin + H+ <=> H2O + Methenyl-tetrahydrosarcinapterin in the cytosol. MTSPC, encoded by Mbar_A2233. MetaNetX MNXR101762.
- Coenzyme ferredoxin 420-2 (reduced) + Methenyl-tetrahydrosarcinapterin <=> Coenzyme ferredoxin 420-2 (oxidized) + H+ + N5,N10-methylene-5,6,7,8-tetrahydromethanopterin in the cytosol. F4MTSPD, encoded by Mbar_A1095. MetaNetX MNXR99070.
- Coenzyme ferredoxin 420-2 (reduced) + N5,N10-methylene-5,6,7,8-tetrahydromethanopterin <=> Coenzyme ferredoxin 420-2 (oxidized) + N5-methyl-tetrahydrosarcinapterin in the cytosol. F4MTSPR, encoded by Mbar_A0254. MetaNetX MNXR99071.
- Coenzyme ferredoxin 420-2 (oxidized) + H+ + NADPH <=> Coenzyme ferredoxin 420-2 (reduced) + NADP+ in the cytosol. F4NPR, encoded by Mbar_A0647. MetaNetX MNXR99073.
- Coenzyme ferredoxin 420-2 (reduced) [cytosol] + 1.8 H+ [cytosol] + Methanophenazine (oxidized) [cytosol] => Coenzyme ferredoxin 420-2 (oxidized) [cytosol] + 1.8 H+ [extracellular space] + Methanophenazine (reduced) [cytosol]. F4D, encoded by Mbar_A3403 and (Mbar_A3406 and Mbar_A3405) and Mbar_A3408 and Mbar_A3404 and Mbar_A3412 and Mbar_A0255 and Mbar_A3407 and Mbar_A3411 and Mbar_A3409 and Mbar_A3400 and Mbar_A3402 and Mbar_A3401 and Mbar_A3410. MetaNetX MNXR99068.
- Coenzyme ferredoxin 420-2 (oxidized) + Hydrogen => Coenzyme ferredoxin 420-2 (reduced) in the cytosol. F4RHi, encoded by (Mbar_A0449 or Mbar_A2290) and (Mbar_A0452 or Mbar_A2287) and (Mbar_A2289 or Mbar_A0450) and Mbar_A0451. MetaNetX MNXR99074.
- 1.8 H+ [cytosol] + Heterodisulfide [cytosol] + Methanophenazine (reduced) [cytosol] => Coenzyme b [cytosol] + Coenzyme m [cytosol] + 1.8 H+ [extracellular space] + Methanophenazine (oxidized) [cytosol]. HDR, encoded by (Mbar_A0639 or Mbar_A1954) and Mbar_A1599 and Mbar_A1952 and Mbar_A0640 and Mbar_A1598. MetaNetX MNXR100588.
- Coenzyme b + Methylcoenzyme m => Methane + Heterodisulfide in the cytosol. MCR, encoded by Mbar_A0894 and Mbar_A0897 and Mbar_A0893. MetaNetX MNXR101423.
- Coenzyme m + Methylamine => Methylcoenzyme m + Ammonium in the cytosol. MMAMT (EC 2.1.1.247, 2.1.1.248), encoded by ((Mbar_A1688 or Mbar_A0841) and (Mbar_A0846 or Mbar_A3633 or Mbar_A0843) and (Mbar_A3634 or Mbar_A0842 or Mbar_A0845)) or ((MBd4022 or MBd1438 or MBd4025) and (Mbar_A1688 or Mbar_A0841) and (Mbar_A3634 or Mbar_A0842 or Mbar_A0845)). KEGG R09998; MetaNetX MNXR101654.
- Coenzyme m + Dimethyl sulfide => Methanethiol + Methylcoenzyme m in the cytosol. MTCMMT, encoded by Mbar_A3585 and Mbar_A3584. MetaNetX MNXR101746.
- Coenzyme m + Methanol => H2O + Methylcoenzyme m in the cytosol. MCMMT (EC 2.1.1.246, 2.1.1.90), encoded by (Mbar_A3639 or Mbar_A1054) and (Mbar_A1064 or Mbar_A0741 or Mbar_A3638) and (Mbar_A1063 or Mbar_A3637 or Mbar_A0740). KEGG R09098; MetaNetX MNXR101420.
- Coenzyme m + Trimethylamine => Dimethylamine + Methylcoenzyme m in the cytosol. TMAMT (EC 2.1.1.247, 2.1.1.250), encoded by ((Mbar_A1502 and MBd3602) and (Mbar_A3639 or Mbar_A1054) and Mbar_A1503) or ((Mbar_A1502 and MBd3602) and (Mbar_A1688 or Mbar_A0841) and Mbar_A1503). KEGG R09124; MetaNetX MNXR104877.
- Hydrogen [extracellular space] + 1.8 H+ [cytosol] + Methanophenazine (oxidized) [cytosol] => 1.8 H+ [extracellular space] + Methanophenazine (reduced) [cytosol]. F4NH, encoded by (Mbar_A1846 or Mbar_A1840) and (Mbar_A1839 or Mbar_A1845) and (Mbar_A1841 or Mbar_A1847). MetaNetX MNXR99072.